A KEGG ortholog group

Functional classification:
  KEGG Orthology (KO) > Brite Hierarchies > Protein families: metabolism > Lipid biosynthesis proteins
  Lipid biosynthesis proteins > Acyl-CoA ligase > Short/medium chain acyl-CoA ligase

The ortholog described above: acyl-CoA synthetase
KEGG ortholog K12507
Symbol: fadK
EC: 6.2.1.-

Genes in model organisms:
  Escherichia coli K-12 MG1655: fadK

Cross-references:
  COG: COG0318

References:
  Morgan-Kiss RM and Cronan JE. The Escherichia coli fadK (ydiD) gene encodes an anerobically regulated short chain acyl-CoA synthetase. J Biol Chem 279:37324-33 (2004) PMID:15213221
